MNXR165130: reaction in the MetaNetX namespace

Reaction: 4-phenylbutyric acid + ATP + CoA = diphosphate + H(+) + AMP + 4-phenylbutanoyl-Coa
Mass and charge balanced.
EC numbers: 6.2.1

The same reaction in each source database:
- MetaCyc RXN-20890: 4-phenylbutanoate + ATP + coenzyme A => 4-phenylbutanoyl-Coa + AMP + diphosphate
